# yndL

Organism: Bacillus subtilis 168
Source: DBTBS 4.1

Genes
Genes Synonyms Direction Genome position Function COG ID
yndL
+ 1915221..1915979 COG4195R

Operon evidence: Northern blotting (transcript longer than 622 nt)
Reference: Silvaggi JM, et al. (2006)

Promoters

Binding factor Regulation Location Absolute position Binding seq.(cis-element) Experimental evidence
SigK Promoter -43:+9 1915081..1915132 AAAATGAGAAGAACAGCGCCCGGGCTAATGGTATATAATATTGTGAATTTAA Silvaggi JM, et al. (2006): PE NB DB
Eichenberger P, et al. (2004): AR

Terminator

Terminator sequence Absolute position Position from stop codon Free energy [kcal/mol] Downstream of
AGCTACTGAAAAATAGGAGGCGATAAGACAGCCTCCTATTCCTTATGCTTCTCTTTC
           >>>>>>>>>>         <<<<<<<<<<
1915982..1916010
3..31
-18.2
yndL
